CHILD Syndrome (SMP0000387, PW000096)

Organism: Homo sapiens
Category: Metabolite Pathway / Disease

Description:
CHILD Syndrome, (Congenital Hemidysplasia with Icthyosiform Erythroderma and Limb Defects; Ichthyosiform Eruthroderma, Unilateral, with Epsilateral Malformations, Especially Absence Deformity of Limbs) is caused by a mutation in the gene encoding NADH steroid dehydrogenase-like protein (NSDHL). A defect in sterol-4 alpha-carboxylate 3-dehydrogenase, which normally catalyzes the reaction 3-beta-hydroxy-4-beta-methyl-5-alpha-cholest-7-ene-4-alpha-carboxylate + NAD+ = 4-alpha-methyl-5-alpha-cholest-7-en-3-one + CO2 + NADH, causes accumulation of 8(9)cholestenol and 8-dehydrocholesterol in plasma. Symptoms of CHILD syndrome include hearing defects, hemidysplasia, unilateral hypomelia, ichthyosiform nevi, limb abnormalities, lung hypoplasia, and punctate calcifications.

Reactions and transport:
1. 2 Acetyl-CoA <=> Acetoacetyl-CoA + Coenzyme A; catalyst: Acetyl-CoA acetyltransferase, cytosolic (ACAT2); EC 2.3.1.9; in Cytoplasm
2. Water + Acetoacetyl-CoA + Acetyl-CoA => 3-Hydroxy-3-methylglutaryl-CoA + Coenzyme A; in Cytoplasm
3. 3-Hydroxy-3-methylglutaryl-CoA + NADPH => NADP + Mevalonic acid + Coenzyme A; catalyst: 3-hydroxy-3-methylglutaryl-coenzyme A reductase (HMGCR); EC 1.1.1.34; in Endoplasmic Reticulum
4. Adenosine triphosphate + Mevalonic acid => Mevalonic acid-5P + Adenosine diphosphate; catalyst: Mevalonate kinase (MVK); EC 2.7.1.36; in Cytoplasm
5. Adenosine triphosphate + Mevalonic acid-5P => (S)-5-Diphosphomevalonic acid + Adenosine diphosphate; catalyst: Phosphomevalonate kinase (PMVK); EC 2.7.4.2; in Peroxisome
6. Adenosine triphosphate + (S)-5-Diphosphomevalonic acid => Carbon dioxide + Isopentenyl pyrophosphate + Adenosine diphosphate + Phosphate; catalyst: Diphosphomevalonate decarboxylase (MVD); EC 4.1.1.33; in Cytoplasm
7. Isopentenyl pyrophosphate <=> Dimethylallylpyrophosphate; catalyst: Isopentenyl-diphosphate Delta-isomerase 1 (IDI1); EC 5.3.3.2; in Peroxisome
8. Dimethylallylpyrophosphate + Isopentenyl pyrophosphate => Geranyl-PP + Pyrophosphate; catalyst: Farnesyl pyrophosphate synthase (FDPS), Geranylgeranyl pyrophosphate synthase (GGPS1); in Cytoplasm
9. Isopentenyl pyrophosphate + Geranyl-PP => Farnesyl pyrophosphate + Pyrophosphate; catalyst: Geranylgeranyl pyrophosphate synthase (GGPS1), Farnesyl pyrophosphate synthase (FDPS); in Cytoplasm
10. 2 Farnesyl pyrophosphate + NADPH => Squalene + 2 Pyrophosphate + NADP; catalyst: Squalene synthase (FDFT1); EC 2.5.1.21; in Endoplasmic Reticulum Membrane
11. Oxygen + Squalene + NADPH => Water + (S)-2,3-Epoxysqualene + NADP; catalyst: Squalene monooxygenase (SQLE); EC 1.14.13.132; in Endoplasmic Reticulum Membrane
12. (S)-2,3-Epoxysqualene => Lanosterol; catalyst: Lanosterol synthase (LSS); EC 5.4.99.7; in Cytoplasm
13. Lanosterol + NADPH <=> 24,25-Dihydrolanosterol + NADP; catalyst: Delta(24)-sterol reductase (DHCR24); EC 1.3.1.72; in Endoplasmic Reticulum Membrane
14. Lanosterol + 3 Oxygen + 3 NADPH => 4 Water + Formic acid + 4,4-Dimethylcholesta-8,14,24-trienol + 3 NADP; catalyst: Lanosterol 14-alpha demethylase (CYP51A1); EC 1.14.13.70; in Endoplasmic Reticulum Membrane
15. NADPH + 4,4-Dimethylcholesta-8,14,24-trienol => 4,4-Dimethyl-5a-cholesta-8,24-dien-3-b-ol + NADP; catalyst: Delta(14)-sterol reductase (TM7SF2); EC 1.3.1.70; in Endoplasmic Reticulum Membrane
16. 4,4-Dimethyl-5a-cholesta-8,24-dien-3-b-ol + 3 Oxygen + 3 NADPH => 4 Water + 4a-Methylzymosterol-4-carboxylic acid + 3 NADP; catalyst: Methylsterol monooxygenase 1 (MSMO1); EC 1.14.13.72; in Endoplasmic Reticulum Membrane
17. 4a-Methylzymosterol-4-carboxylic acid + NADP => Carbon dioxide + NADPH + 3-Keto-4-methylzymosterol; catalyst: Sterol-4-alpha-carboxylate 3-dehydrogenase, decarboxylating (NSDHL); EC 1.1.1.170; in Endoplasmic Reticulum Membrane
18. NADPH + 3-Keto-4-methylzymosterol => 4a-Methylzymosterol + NADP; catalyst: 3-keto-steroid reductase (HSD17B7); in Endoplasmic Reticulum Membrane
19. 4a-Methylzymosterol => Zymosterol intermediate 2; spontaneous; in Cytoplasm
20. Zymosterol intermediate 2 + NADPH => 5a-Cholest-8-en-3b-ol + NADP; catalyst: Delta(24)-sterol reductase (DHCR24); EC 1.3.1.72; in Endoplasmic Reticulum Membrane
21. Zymosterol intermediate 2 => 5a-Cholesta-7,24-dien-3b-ol; catalyst: 3-beta-hydroxysteroid-Delta(8),Delta(7)-isomerase (EBP); EC 5.3.3.5; in Endoplasmic Reticulum Membrane
22. 5a-Cholesta-7,24-dien-3b-ol + NADPH <=> Lathosterol + NADP; catalyst: Delta(24)-sterol reductase (DHCR24); EC 1.3.1.72; in Endoplasmic Reticulum Membrane
23. Oxygen + Lathosterol + NADPH <=> 2 Water + 7-Dehydrocholesterol + NADP; catalyst: Lathosterol oxidase (SC5D); EC 1.14.21.6; in Endoplasmic Reticulum Membrane
24. 7-Dehydrocholesterol => Vitamin D3; spontaneous; in Cytoplasm
25. 7-Dehydrocholesterol => 8-Dehydrocholesterol; spontaneous; in Cytoplasm
26. NADPH + 7-Dehydrocholesterol => Cholesterol + NADP; catalyst: 3-beta-hydroxysteroid-Delta(8),Delta(7)-isomerase (EBP); EC 5.3.3.5; in Endoplasmic Reticulum Membrane
27. Cholesterol + Fatty acid => Water + Cholesterol Ester; catalyst: Sterol O-acyltransferase 1 (SOAT1) in Peroxisome, Lysosomal acid lipase/cholesteryl ester hydrolase (LIPA); EC 3.1.1.13; in Lysosome
28. Lathosterol => 5a-Cholest-8-en-3b-ol; catalyst: 3-beta-hydroxysteroid-Delta(8),Delta(7)-isomerase (EBP); EC 5.3.3.5; in Endoplasmic Reticulum Membrane
29. 5a-Cholesta-7,24-dien-3b-ol => 7-Dehydrodesmosterol; in Cytoplasm
30. 7-Dehydrodesmosterol + NADPH <=> 7-Dehydrocholesterol + NADP; catalyst: Delta(24)-sterol reductase (DHCR24); EC 1.3.1.72; in Endoplasmic Reticulum Membrane
31. 7-Dehydrodesmosterol => Desmosterol; in Cytoplasm
32. Desmosterol + NADPH <=> Cholesterol + NADP; catalyst: Delta(24)-sterol reductase (DHCR24); EC 1.3.1.72; in Endoplasmic Reticulum Membrane
33. 4,4-Dimethyl-5a-cholesta-8,24-dien-3-b-ol + NADPH => 4,4-Dimethyl-5a-cholesta-8-en-3b-ol + NADP; catalyst: Delta(24)-sterol reductase (DHCR24); EC 1.3.1.72; in Endoplasmic Reticulum Membrane

Linked pathways:
Butyrate Metabolism (SMP0000073) via Acetoacetyl-CoA; Valine, Leucine, and Isoleucine Degradation (SMP0000032) via Acetyl-CoA; Bile Acid Biosynthesis (SMP0000035) via Cholesterol; Fatty Acid Metabolism (SMP0000051) via Acetyl-CoA; Tryptophan Metabolism (SMP0000063) via Acetyl-CoA; Pyruvate Metabolism (SMP0000060) via Acetoacetyl-CoA, Acetyl-CoA; Steroidogenesis (SMP0000130) via Cholesterol

Proteins:
Squalene monooxygenase (SQLE, Q14534); Lysosomal acid lipase/cholesteryl ester hydrolase (LIPA, P38571); Sterol O-acyltransferase 1 (SOAT1, P35610); Acetyl-CoA acetyltransferase, cytosolic (ACAT2, Q9BWD1); Lanosterol 14-alpha demethylase (CYP51A1, Q16850); Sterol-4-alpha-carboxylate 3-dehydrogenase, decarboxylating (NSDHL, Q15738); Squalene synthase (FDFT1, P37268); Methylsterol monooxygenase 1 (MSMO1, Q15800); Delta(14)-sterol reductase (TM7SF2, O76062); Lathosterol oxidase (SC5D, O75845); Lanosterol synthase (LSS, P48449); 3-keto-steroid reductase (HSD17B7, P56937); Farnesyl pyrophosphate synthase (FDPS, P14324); Geranylgeranyl pyrophosphate synthase (GGPS1, O95749); Mevalonate kinase (MVK, Q03426); Isopentenyl-diphosphate Delta-isomerase 1 (IDI1, Q13907); 3-beta-hydroxysteroid-Delta(8),Delta(7)-isomerase (EBP, Q15125); Delta(24)-sterol reductase (DHCR24, Q15392); Phosphomevalonate kinase (PMVK, Q15126); Diphosphomevalonate decarboxylase (MVD, P53602); 3-hydroxy-3-methylglutaryl-coenzyme A reductase (HMGCR, P04035)

Metabolites:
(S)-2,3-Epoxysqualene; (S)-5-Diphosphomevalonic acid; 24,25-Dihydrolanosterol; 3-Hydroxy-3-methylglutaryl-CoA; 3-Keto-4-methylzymosterol; 4,4-Dimethyl-5a-cholesta-8,24-dien-3-b-ol; 4,4-Dimethyl-5a-cholesta-8-en-3b-ol; 4,4-Dimethylcholesta-8,14,24-trienol; 4a-Methylzymosterol; 4a-Methylzymosterol-4-carboxylic acid; 5a-Cholest-8-en-3b-ol; 5a-Cholesta-7,24-dien-3b-ol; 7-Dehydrocholesterol; 7-Dehydrodesmosterol; 8-Dehydrocholesterol; Acetoacetyl-CoA; Acetyl-CoA; Adenosine diphosphate; Adenosine triphosphate; Carbon dioxide; Cholesterol; Cholesterol Ester; Coenzyme A; Desmosterol; Dimethylallylpyrophosphate; Farnesyl pyrophosphate; Fatty acid; Formic acid; Geranyl-PP; Isopentenyl pyrophosphate; Lanosterol; Lathosterol; Mevalonic acid; Mevalonic acid-5P; NADP; NADPH; Oxygen; Phosphate; Pyrophosphate; Squalene; Vitamin D3; Water; Zymosterol intermediate 2

References:
PMID 10710233, PMID 8882402, PMID 3827283, PMID 29939590, PMID 10710235, PMID 12602122, PMID 7911016, PMID 14702039, PMID 14574404, PMID 1358203